Amh
Organism: Mus musculus
Protein name: Anti-Muellerian hormone

Receptors in cell-cell communication lists:
- Amhr2 (Anti-Muellerian hormone type-2 receptor): listed by Baccin 2020, Cain 2020, CellTalkDB, ConnectomeDB2025, NicheNet v1, Skelly 2018, Yuzwa 2016; inferred from the human pair; secreted ligand; curators' verdict: not expressed; PMID 22872577, 27396341, 34155118
- Egfr (Epidermal growth factor receptor): listed by Baccin 2020, Cain 2020, ConnectomeDB2025, LIANA mouse consensus, NicheNet v1, Skelly 2018, Yuzwa 2016; inferred from the human pair; predicted; secreted ligand; curators' verdict: not expressed; PMID 8596488
- Acvr1 (Activin receptor type-1): listed by Baccin 2020, Cain 2020, CellTalkDB, NicheNet v1, Skelly 2018; secreted ligand; curators' verdict: not expressed; PMID 22872577
- Amhr2+Bmpr1a: listed by CellChatDB v2, LIANA mouse consensus; AMH signalling; secreted signaling; KEGG: mmu04060
- Amhr2+Bmpr1b: listed by CellChatDB v2, LIANA mouse consensus; AMH signalling; secreted signaling; PMID 22710174
- Acvr1+Amhr2: listed by LIANA mouse consensus
- Amhr2+Acvr1: listed by CellChatDB v2; AMH signalling; secreted signaling; KEGG: mmu04060
- Bmpr1a (Bone morphogenetic protein receptor type-1A): listed by CellTalkDB; PMID 14656471, 12368913
- Grem2 (Gremlin-2): listed by LIANA mouse consensus